Protein maturation of TNF (Human).
GO-CAM causal activity model. Organism: Homo sapiens.
Gene products: ADAM17, SIRT6, TNF, TNFRSF1A

Activities in causal order:
1. NAD-dependent protein demyristoylase activity, enabled by SIRT6 [PMID 23552949]
   input: TNF [PMID 23552949]
   occurs in: endoplasmic reticulum [PMID 23552949]
   part of: regulation of protein secretion [PMID 23552949]
   indirectly positively regulates (+) step 2 (ADAM17 metalloendopeptidase activity) [PMID 23552949]
2. metalloendopeptidase activity, enabled by ADAM17 [PMID 9034191]
   input: TNF [PMID 9034191]
   occurs in: plasma membrane [PMID 24337742, PMID 36078095]
   part of: protein maturation [PMID 9034191]
   directly positively regulates (+) step 3 (TNF cytokine activity) [PMID 9034191]
3. cytokine activity, enabled by TNF [PMID 16284179]
   input: TNFRSF1A [PMID 16284179]
   occurs in: extracellular region [PMID 6392892]
   part of: tumor necrosis factor-mediated signaling pathway [PMID 16284179]
   directly positively regulates (+) step 4 (TNFRSF1A tumor necrosis factor receptor activity) [GO_REF:0000024]
4. tumor necrosis factor receptor activity, enabled by TNFRSF1A [PMID 41922760]
   occurs in: plasma membrane [PMID 31937565]
   part of: tumor necrosis factor-mediated signaling pathway [PMID 41922760]